MNXR116899: reaction in the MetaNetX namespace

Reaction: 16,17-dihydro-16alpha,17-dihydroxy gibberellin A12 (MNXM728297) = 16alpha, 17-epoxy gibberellin A12 (MNXM741712)
Not balanced or not checked.
Compounds:
- 16,17-dihydro-16alpha,17-dihydroxy gibberellin A12 (MNXM728297; metacycM:CPD-12360), C20H28O6, charge -2, SMILES C[C@@]12CCC[C@@](C)(C(=O)[O-])[C@H]1[C@H](C(=O)[O-])[C@@]13C[C@@H](CC[C@@H]21)[C@@](O)(CO)C3
- 16alpha, 17-epoxy gibberellin A12 (MNXM741712; metacycM:CPD-12353), C20H26O5, charge -2, SMILES C[C@@]12CCC[C@@](C)(C(=O)[O-])[C@H]1[C@H](C(=O)[O-])[C@@]13C[C@@H](CC[C@@H]21)C1(CO1)C3

The same reaction in each source database:
- MetaCyc RXN-11392: 16alpha, 17-epoxy gibberellin A12 => 16,17-dihydro-16alpha,17-dihydroxy gibberellin A12
